Category: Myosin heavy chains, class VII
Organism: Homo sapiens
Source: HGNC, mainclass

Members (2):
- MYO7A, MYO7B